L-Tyrosine (cpd00069) in ModelSEED biochemistry

formula C9H11NO3, charge 0, mass 181.0; SMILES [NH3+][C@@H](Cc1ccc(O)cc1)C(=O)[O-]; InChIKey OUYCCCASQSFEME-QMMMGPOBSA-N

Synonyms: (2S)-2-ammonio-3-(4-hydroxyphenyl)propanoate; (2S)-2-azaniumyl-3-(4-hydroxyphenyl)propanoate; (S)-2-Amino-3-(p-hydroxyphenyl)propionic acid; (S)-3-(p-Hydroxyphenyl)alanine; L-tyr; Tyrosine; tyr; tyrosine

KEGG C00082; MetaCyc TYR; ChEBI 58315; BiGG tyr__L

Formed in:
- NAD + Pretyrosine => NADH + CO2 + L-Tyrosine (rxn00525, EC 1.3.1.43, 1.3.1.79)
- NADP + Pretyrosine => NADPH + CO2 + L-Tyrosine (rxn00526, EC 1.3.1.78, 1.3.1.79)
- O2 + L-Phenylalanine + Tetrahydrobiopterin => H2O + L-Tyrosine + Dihydrobiopterin (rxn01315, EC 1.14.16.1)
- O2 + L-Phenylalanine + Tetrahydrobiopterin => L-Tyrosine + 4a-Hydroxytetrahydrobiopterin (rxn04989, EC 1.14.16.1)
- H+ [outside] + L-Tyrosine [outside] <=> H+ [inside] + L-Tyrosine [inside] (rxn05301, EC 2.A.3.1.-)
- H+ + 3-Iodo-L-tyrosine + HI <=> L-Tyrosine + I2 (rxn06409, EC 1.11.1.8)
- H2O + Phosphotyrosine <=> Phosphate + L-Tyrosine (rxn09336)
- L-Tyrosine [inside] <=> L-Tyrosine [outside] (rxn09339)
- L-Phenylalanine + p-hydroxyphenylpyruvate <=> L-Tyrosine + Phenylpyruvate (rxn11201, EC 2.6.1.57)
- L-Tryptophan + p-hydroxyphenylpyruvate <=> L-Tyrosine + Indolepyruvate (rxn11205)
- H+ [outside] + L-Tyrosine [third compartment] <=> H+ [inside] + L-Tyrosine [inside] (rxn12459)
- H2O + Gly-Tyr <=> Glycine + L-Tyrosine (rxn12847, EC 3.4.11.2)
- H+ [outside] + L-Tyrosine [inside] <=> H+ [inside] + L-Tyrosine [outside] (rxn13411)
- H2O + Tyrosinated-Tubulins <=> L-Tyrosine + Tubulins (rxn18070, EC 3.4.17.17)
- H2O [inside] + ATP [inside] + L-Tyrosine [outside] => ADP [inside] + Phosphate [inside] + H+ [inside] + L-Tyrosine [inside] (rxn18579, EC 3.6.3.21)
- O2 + L-Phenylalanine + TETRA-H-BIOPTERIN => L-Tyrosine + 4alpha-hydroxy-5,6,7,8-tetrahydrobiopterin (rxn20538, EC 1.14.16.1)
- NADP + Arogenate <=> NADPH + CO2 + H+ + L-Tyrosine (rxn33966, EC 1.3.1.43)
- ADP [inside] + L-Tyrosine [outside] => ATP [inside] + L-Tyrosine [inside] (rxn34130)
- ADP [inside] + L-Tyrosine [inside] => ATP [inside] + L-Tyrosine [outside] (rxn34131)
- Ornithine + p-hydroxyphenylpyruvate <=> L-Tyrosine + L-Glutamate5-semialdehyde (rxn38908, EC 2.6.1.13)
- H+ + I- + 3-Iodo-L-tyrosine <=> L-Tyrosine + I2 (rxn39404)
- O2 + L-Phenylalanine + Tetrahydrobiopterin => L-Tyrosine + 4alpha-hydroxy-5,6,7,8-tetrahydrobiopterin (rxn42194)
- O2 + L-Phenylalanine + FORMYL-THF-GLU-N <=> L-Tyrosine + CPD-14931 (rxn43606)
- L-Alanine => Pyruvate + L-Tyrosine (rxn45449)
- Pretyrosine + NAD-P-OR-NOP <=> CO2 + L-Tyrosine + NADH-P-OR-NOP (rxn45724, EC 1.3.1.79)
- NADP + PPi + AMP + (2S)-2-amino-3-(4-hydroxyphenyl)propanal <=> ATP + NADPH + H+ + L-Tyrosine (rxn45806, EC 1.2.1.ah)
- H2O + C-terminal L-alpha-aminoacyl-L-glutamyl-L-glutamyl-L-tyrosyl-[tubulin] <=> L-Tyrosine + C-terminal L-alpha-aminoacyl-L-glutamyl-L-glutamyl-[tubulin] (rxn54291)
- H2O + N-(9Z-octadecenoyl)-L-tyrosine <=> L-Tyrosine + Oleate (rxn55624)
- H2O + H+ + an N-(fatty acyl)-L-tyrosine <=> Carboxylic acid + L-Tyrosine (rxn55625)
- H2O + a 3'-end 2'-deoxyribonucleotide-3'-(L-tyrosyl phosphate)-DNA <=> H+ + L-Tyrosine + a 3'end (2'-deoxyribonucleotide 3'-phosphate)-DNA (rxn55950)
- H2O + a 5'-end L-tyrosylphosphate-2'-deoxynucleoside-DNA <=> H+ + L-Tyrosine + a 5'-end 5'-monophospho-2'-deoxyribonucleoside-DNA (rxn55951)
- L-Kynurenine + p-hydroxyphenylpyruvate => H2O + L-Tyrosine + Kynurenate (rxn56020)
- L-Kynurenine + p-hydroxyphenylpyruvate <=> L-Tyrosine + 4-(2-Aminophenyl)-2,4-dioxobutanoate (rxn56021)
- L-Tyrosine [inside] + Na+ [inside] <=> L-Tyrosine [outside] + Na+ [outside] (rxn56494)
- O2 + L-Phenylalanine + Tetrahydropteridine <=> L-Tyrosine + a 4a-hydroxytetrahydropteridine (rxn60661)
Consumed in:
- O2 + 2 L-Tyrosine => 2 L-Dopa (rxn00024, EC 1.10.3.1)
- H2O + L-Tyrosine => NH3 + Pyruvate + Phenol (rxn00521, EC 4.1.99.2)
- H2O + O2 + L-Tyrosine => NH3 + H2O2 + p-hydroxyphenylpyruvate (rxn00522, EC 1.4.3.2)
- NADPH + O2 + L-Tyrosine => H2O + NADP + N-Hydroxy-L-tyrosine (rxn00523, EC 1.14.13.41)
- O2 + 2 H+ + L-Tyrosine => H2O + L-Dopa (rxn00524, EC 1.14.18.1)
- 2-Oxoglutarate + L-Tyrosine <=> L-Glutamate + p-hydroxyphenylpyruvate (rxn00527, EC 2.6.1.1, 2.6.1.5)
- ATP + L-Arginine + L-Tyrosine => PPi + AMP + H+ + Kyotorphin (rxn00528, EC 6.3.2.24)
- H+ + L-Tyrosine => CO2 + Tyramine (rxn00529, EC 4.1.1.25, 4.1.1.28)
- L-Tyrosine => NH3 + 4-Coumarate (rxn00530, EC 4.3.1.23, 4.3.1.25)
- L-Tyrosine => beta-Tyrosine (rxn00531, EC 5.4.3.6)
- O2 + L-Tyrosine + Tetrahydrobiopterin => H2O + Dihydrobiopterin + L-Dopa (rxn01326, EC 1.14.16.2)
- O2 + L-Tyrosine => H2O + Dopaquinone (rxn01497, EC 1.10.3.1, 1.14.18.1)
- L-Tyrosine + 3'-Amino-3'-deoxy-AMP <=> H2O + N6,N6,O-Trimethylpuromycin-5'-phosphate (rxn03941)
- L-Tyrosine + 4-Hydroxybenzoylformate <=> p-hydroxyphenylpyruvate + L-4-Hydroxyphenylglycine (rxn04475, EC 2.6.1.103)
- O2 + L-Tyrosine + Tetrahydrobiopterin => L-Dopa + 4a-Hydroxytetrahydrobiopterin (rxn04990, EC 1.14.16.2)
- 0.4928 L-Glutamate + 0.7723 Glycine + 0.5051 L-Alanine + 0.6114 L-Lysine + 0.2801 L-Aspartate + 0.3653 L-Arginine + 0.4928 L-Glutamine + 0.4091 L-Serine + 0.2145 L-Methionine + 0.1028 L-Tryptophan + 0.3329 L-Phenylalanine + 0.2097 L-Tyrosine + 0.1073 L-Cysteine + 0.6555 L-Leucine + 0.1546 L-Histidine + 0.3041 L-Proline + 0.2801 L-Asparagine + 0.5807 L-Valine + 0.3526 L-Threonine + 0.5107 L-Isoleucine <=> Protein (rxn05296)
- ATP + L-Tyrosine + tRNA(Tyr) <=> PPi + AMP + H+ + L-Tyrosyl-tRNA(Tyr) (rxn06280, EC 6.1.1.1)
- ATP + L-Tyrosine + Detyrosinated alpha-tubulin <=> ADP + Phosphate + H+ + alpha-Tubulin (rxn06775, EC 6.3.2.25)
- ATP + L-Tyrosine <=> PPi + AMP + L-Tyrosyl-[pcp] (rxn07154)
- L-Tyrosine + 1-deoxy-D-xylulose5-phosphate + C15815 <=> 4-Methyl-5--2-phosphoethyl-thiazole (rxn07296)
- L-Tyrosine + Iminoglycine + C15815 <=> 4-Methyl-5--2-phosphoethyl-thiazole (rxn07297)
- ATP + L-Tyrosine + L-Cysteine + 1-deoxy-D-xylulose5-phosphate => H2O + CO2 + PPi + AMP + L-Alanine + H+ + 4-Methyl-5--2-phosphoethyl-thiazole + 4-Hydroxy-benzylalcohol (rxn09310)
- ATP + Glycine + L-Tyrosine <=> ADP + Phosphate + H+ + Gly-Tyr (rxn09918)
- ATP + L-Alanine + L-Tyrosine <=> ADP + Phosphate + H+ + Ala-Tyr (rxn09920)
- ATP + L-Serine + L-Tyrosine <=> ADP + Phosphate + H+ + Ser-Tyr (rxn09921)
- ATP + L-Methionine + L-Tyrosine <=> ADP + Phosphate + H+ + Met-Tyr (rxn09922)
- L-Tyrosine + L-Cysteine + 1-Deoxy-D-xylulose => H2O + CO2 + NH3 + Pyruvate + 2 H+ + 4-Methyl-5--2-hydroxyethyl-thiazole + 4-Hydroxy-benzylalcohol (rxn10816)
- L-Tyrosine + 4MOP <=> L-Leucine + p-hydroxyphenylpyruvate (rxn11206)
- L-Tyrosine + 3MOP <=> L-Isoleucine + p-hydroxyphenylpyruvate (rxn11207)
- L-Tyrosine + 4-methylthio 2-oxobutyrate <=> L-Methionine + p-hydroxyphenylpyruvate (rxn11208, EC 2.6.1.5)
- 430.6 ATP + 3.6 L-Glutamate + 9.2 Glycine + 8.6 L-Alanine + 7.2 L-Lysine + 3.1 L-Aspartate + 4.1 L-Arginine + 6.4 L-Glutamine + 5.1 L-Serine + 2.5 L-Methionine + 1.7 L-Tryptophan + 3.8 L-Phenylalanine + 2.7 L-Tyrosine + 3.4 L-Cysteine + 8.7 L-Leucine + 1.5 L-Histidine + 3.5 L-Proline + 5.9 L-Asparagine + 7.2 L-Valine + 5.6 L-Threonine + 6.1 L-Isoleucine <=> 430.6 ADP + 430.6 Phosphate + 100 PROT (rxn11295)
- L-Tyrosine + L-Cysteine + 1-Deoxy-D-xylulose <=> CO2 + 4-Methyl-5--2-hydroxyethyl-thiazole + p-methylolphenol (rxn13148)
- L-Tyrosine + 10-Formyltetrahydrofolate <=> H+ + Tetrahydrofolate + N-Formyl-L-tyrosine (rxn13410)
- L-Tyrosine + 4-methylthio 2-oxobutyrate <=> L-Methionine + 3-(4-hydroxyphenyl)-2-oxopropanoate (rxn13916)
- 2 NADPH + 2 O2 + 2 H+ + L-Tyrosine => 3 H2O + 2 NADP + CO2 + (Z)-4-Hydroxyphenylacetaldehyde-oxime (rxn13966, EC 1.14.13.41)
- L-Tyrosine + Betalamic acid <=> H2O + Portulacaxanthin II (rxn15808)
- Pyruvate + L-Tyrosine <=> L-Alanine + p-hydroxyphenylpyruvate (rxn16114, EC 2.6.1.58)
- NADP + L-Tyrosine + I- <=> NADPH + 3-Iodo-L-tyrosine (rxn16362, EC 1.22.1.1)
- H2O + NAD + L-Tyrosine <=> NADH + NH3 + H+ + p-hydroxyphenylpyruvate (rxn16671, EC 1.4.1.20)
- ATP + L-Tyrosine + Detyrosinated-alpha--tubulins <=> ADP + Phosphate + Alpha-tubulins (rxn19003, EC 6.3.2.25)
- ATP + L-Tyrosine + Indoleacetate => PPi + AMP + H+ + IAA-Tyr (rxn20906, EC 6.3.-.-)
- L-Glutamate + L-Lysine + L-Arginine + 2 L-Serine + L-Tyrosine + 2 L-Threonine + L-2,4-Diaminobutyrate + 2 N5-formyl-N5-hydroxy-L-ornithine <=> 12 H2O + ferribactin (rxn21417)
- S-Adenosyl-L-methionine + L-Tyrosine + Donor-H2 <=> L-Methionine + 2 H+ + p-Cresol + 5'-Deoxyadenosine + Iminoglycine + Acceptor (rxn21631, EC 4.1.99.19)
- 2 NADP + L-Tyrosine + 2 I- <=> 2 NADPH + L-Diiodotyrosine (rxn23647, EC 1.21.1.1, 1.22.1.1)
- O2 + L-Tyrosine => L-Dopa (rxn24119)
- L-Tyrosine + 3'-amino-3'-deoxy adenosine <=> H2O + N6,N6,O-tridemethylpuromycin (rxn25577)
- ATP + L-Tyrosine + TYR-tRNAs <=> PPi + AMP + H+ + Charged-TYR-tRNAs (rxn27399, EC 6.1.1.1)
- O2 + L-Tyrosine + TETRA-H-BIOPTERIN => L-Dopa + 4alpha-hydroxy-5,6,7,8-tetrahydrobiopterin (rxn27400, EC 1.14.16.2)
- L-Tyrosine + PD00413 <=> MONOMER0-162 (rxn28642)
- NADPH + O2 + L-Tyrosine => H2O + NADP + CO2 + H+ + (Z)-4-Hydroxyphenylacetaldehyde-oxime (rxn31547)
- 0.378 L-Glutamate + 0.74 Glycine + 0.624 L-Alanine + 0.38 L-Lysine + 0.417 L-Aspartate + 0.319 L-Arginine + 0.529 L-Serine + 0.372 L-Methionine + 0.272 L-Tryptophan + 0.336 L-Phenylalanine + 0.307 L-Tyrosine + 0.423 L-Leucine + 0.358 L-Histidine + 0.483 L-Proline + 0.474 L-Valine + 0.467 L-Threonine + 0.423 L-Isoleucine + 0.231 L-Cystine <=> Amino acid (rxn31586)
- 1.527 L-Glutamate + 0.044 Glycine + 1.153 L-Alanine + 5.7e-05 L-Lysine + 0.414 L-Aspartate + 0.096 L-Arginine + 0.612 L-Serine + 0.123 L-Methionine + 0.004 L-Tryptophan + 0.313 L-Phenylalanine + 0.244 L-Tyrosine + 1.509 L-Leucine + 0.091 L-Histidine + 0.762 L-Proline + 0.249 L-Valine + 0.175 L-Threonine + 0.464 L-Isoleucine + 0.031 L-Cystine <=> Protein (rxn31601)
- L-Tyrosine <=> L-Tyrosine_biomass (rxn34291)
- 3-phosphoadenylylsulfate + L-Tyrosine <=> Adenosine 3-5-bisphosphate + Protein L-tyrosine sulfate (rxn35445)
- S-Adenosyl-L-methionine + L-Tyrosine + AH2 <=> L-Methionine + p-Cresol + 5'-Deoxyadenosine + A + Iminoglycine (rxn40101)
- 2 NADPH + 2 O2 + 2 H+ + L-Tyrosine => 3 H2O + 2 NADP + CO2 + (E)-4-Hydroxyphenylacetaldehyde-oxime (rxn40414)
- 2 O2 + L-Tyrosine + 2 Reduced flavin <=> 3 H2O + CO2 + 2 H+ + (E)-4-Hydroxyphenylacetaldehyde-oxime + 2 Flavin (rxn41411, EC 1.14.14.36)
- ATP + L-Tyrosine + TYR-tRNAs <=> PPi + AMP (rxn41935, EC 6.1.1.1)
- 11 ATP + L-Glutamate + L-Lysine + L-Arginine + 2 L-Serine + L-Tyrosine + 2 L-Threonine + L-2,4-Diaminobutyrate + 2 N5-formyl-N5-hydroxy-L-ornithine => H2O + 11 PPi + 11 AMP + 11 H+ + ferribactin (rxn42091)
- S-Adenosyl-L-methionine + L-Tyrosine + 4--1-D-Ribitylamino-5-aminouracil => L-Methionine + H+ + 5'-Deoxyadenosine + Iminoglycine + 5-amino-5-(4-hydroxybenzyl)-6-(D-ribitylimino)-5,6-dihydrouracil (rxn42355, EC 2.5.1.147)
- NADPH + S-Adenosyl-L-methionine + L-Tyrosine => NADP + L-Methionine + p-Cresol + 5'-Deoxyadenosine + Iminoglycine (rxn42709, EC 4.1.99.19)
- L-Tyrosine + D-Ribulose5-phosphate => H2O + Phosphate + Formaldehyde + H+ + Acetol + (2S)-3-(4-hydroxyphenyl)-2-isocyanopropanoate (rxn42764, EC 4.1.99.24)
- L-Tyrosine + DMAPP => PPi + 4-O-dimethylallyl-L-tyrosine (rxn42815, EC 2.5.1.122)
- ATP + L-Tyrosine + CPD-17997 <=> PPi + AMP + ACP + fusaridione A (rxn42865)
- ATP + L-Tyrosine + CPD-17125 <=> PPi + AMP + ACP + pretenellin A (rxn43018)
- ATP + L-Tyrosine + ACP <=> PPi + AMP + Tyr-S-NovH (rxn43656)
- ATP + L-Tyrosine + CPD-17135 <=> PPi + AMP + ACP + preDMB A (rxn43660)
- ATP + L-Tyrosine + CPD-17136 <=> PPi + AMP + ACP + prebassianin A (rxn44164)
- S-Adenosyl-L-methionine + L-Tyrosine => S-Adenosyl-homocysteine + H+ + 3-Methyl-L-tyrosine (rxn44402, EC 2.1.1.304)
- L-Tyrosine <=> Phenol + Dehydroalanine (rxn44864)
- ATP + L-Tyrosine + CPD-17151 <=> PPi + AMP + H+ + ACP + preaspyridone A (rxn44871)
- O2 + L-Tyrosine + Reduced flavin <=> H2O + 2 H+ + N-Hydroxy-L-tyrosine + Flavin (rxn46704)
- H2O + O2 + H+ + L-Tyrosine => CO2 + NH3 + H2O2 + 4-Hydroxyphenylacetaldehyde (rxn47087, EC 4.1.1.108)
- O2 + L-Tyrosine + Tetrahydrobiopterin => L-Dopa + 4alpha-hydroxy-5,6,7,8-tetrahydrobiopterin (rxn47244, EC 1.14.16.2)
- O2 + L-Tyrosine + FADH2 => H2O + FAD + L-Dopa (rxn48031)
- ATP + L-Tyrosine + C-terminal L-alpha-aminoacyl-L-glutamyl-L-glutamyl-[tubulin] <=> ADP + Phosphate + H+ + C-terminal L-alpha-aminoacyl-L-glutamyl-L-glutamyl-L-tyrosyl-[tubulin] (rxn49154)
- O2 + L-Tyrosine + reduced [NADPH--hemoprotein reductase] <=> H2O + 2 H+ + N-Hydroxy-L-tyrosine + oxidized [NADPH--hemoprotein reductase] (rxn49479)
- 2 O2 + L-Tyrosine + 2 reduced [NADPH--hemoprotein reductase] <=> 3 H2O + CO2 + 2 H+ + (E)-4-Hydroxyphenylacetaldehyde-oxime + 2 oxidized [NADPH--hemoprotein reductase] (rxn50062)
- L-Tyrosine => D-Tyrosine (rxn54735)
- H2O2 + L-Tyrosine => H2O + L-Dopa (rxn55554)
- ATP + 2 S-Adenosyl-L-methionine + Acetyl-CoA + 4 H+ + L-Tyrosine + 7 Malonyl-CoA + ACP + 8 Donor-H2 <=> 6 H2O + 8 CoA + 7 CO2 + PPi + AMP + 2 S-Adenosyl-homocysteine + 8 Sulfur-Acceptors + N-[(4E,6E,10S,12Z,14E)-6,10-dimethyl-3-oxohexadeca-4,6,12,14-tetraenoyl]-L-tyrosyl-[ACP] (rxn55711)
- L-Tyrosine + 2-Oxobutyrate <=> p-hydroxyphenylpyruvate + (S)-2-Aminobutanoate (rxn56023)
- Glyoxalate + L-Tyrosine <=> Glycine + p-hydroxyphenylpyruvate (rxn56664)
- NADP + L-Tyrosine + Cl- <=> NADPH + 3-chloro-L-tyrosine (rxn56899)
- NADP + L-Tyrosine + HBr <=> NADPH + 3-bromo-L-tyrosine (rxn56900)
- ATP + H+ + L-Tyrosine <=> PPi + (L-tryrosyl)adenylate (rxn57523)
- O2 + L-Tyrosine + Tetrahydropteridine <=> L-Dopa + a 4a-hydroxytetrahydropteridine (rxn57589)
- ATP + L-Tyrosine + Detyrosinated alpha-tubulin <=> ADP + Phosphate + H+ + tyrosinated alpha-tubulin (rxn57736)
- S-Adenosyl-L-methionine + L-Tyrosine <=> S-Adenosyl-homocysteine + H+ + 4-methoxy-L-phenylalanine (rxn57820)
- ATP + L-Tyrosine + a holo-PCPI domain within [AprJ NRPS] <=> PPi + AMP + tyrosyl-[PCPI domain within AprJ NRPS] (rxn57857)
- 11 ATP + L-Glutamate + L-Lysine + L-Arginine + 2 L-Serine + L-Tyrosine + 2 L-Threonine + Myristoyl-CoA + L-2,4-Diaminobutyrate + 2 N5-formyl-N5-hydroxy-L-ornithine => H2O + CoA + 11 PPi + 11 AMP + 12 H+ + myristoylated pyoverdine intermediate (rxn58261)
- ATP + L-Tyrosine + a holo-[L-tyrosyl-carrier protein] <=> PPi + AMP + an L-tyrosyl-[L-tyrosyl-carrier protein] (rxn58273)